L-alanine biosynthesis III

Organisms with evidence: Arabidopsis thaliana, Arabidopsis thaliana
Source: PlantCyc 17.0

Identifier: PWY0-1021
Pathway class: L-alanine Biosynthesis
Expected taxonomic range: Eukaryota; Bacteria
References: PMID 15951221, 11578927, 12033984, 12427997, 11158531, 16437155, 17372218

Summary:
General background: The formation of alanine, one of the most abundant amino acids in plants can be synthesized in plants via two pathways; the formation of alanine from pyruvate (see L-alanine biosynthesis II) and the usage of L-cysteine as a substrate to produce L-alanine and elemental sulfur (this pathway). The enzyme catalyzing the latter, i.e. cysteine desulfurases are essential enzymes which have been found to be required in all living organisms for the synthesis of iron-sulfur (Fe-S) clusters (for review see [PMID 15951221]). Beside the formation of those Fe-S clusters the cysteine desulfurases are involved in a number of more unspecific functions through their sulfur transferase activity. Most notably is their involvement in the PWY-5354-ARA and superpathway of thiamine diphosphate biosynthesis I which constitute cofactors essential for numerous reactions in plants (e.g. [PMID 11578927] as well as their participation in photosynthetic processes About the pathway: Arabidopsis thaliana contains two cysteine desulfurases located in mitochondria and chloroplasts. The plastidic cysteine desulfurase, i.e. NFS2 (AT1G08490) has been investigated in some detail revealing the involvement of the enzyme in Fe-S cluster biosynthesis and/or Selenium metabolism [PMID 12033984] [PMID 12427997]. The mitochondrial form of cysteine desulfurase, i.e. NFS1 (AT5G65720) has been discussed as a proof for the existence of a conserved Fe/S-cluster biosynthesis in mitochondria which is probably linked to intracellular iron homeostasis [PMID 11158531]. Proteins involved in the sulfur (SUF) protein-mediated Fe-S cluster biogenesis such as AtSufE have been shown to induce both the mitochondrial and the plastidic form of cysteine desulfursase [PMID 16437155]. Silencing of the plastidic cysteine desulfurase did not influence the mitochondrial form corroborating the finding that mitochondria and chloroplasts have separate, crucial cysteine desulfurases and Fe-S cluster assembly mechanisms [PMID 17372218].

Reactions in order:
1. L-cysteine + an unsulfurated [sulfur carrier] => L-alanine + a sulfurated [sulfur carrier] (EC 2.8.1.7; RXN-12588)
   no enzyme is linked to this step in the database
